Regulon: whcA regulon
Species: Corynebacterium glutamicum ATCC 13032
Database: Abasy Atlas
Regulator gene: cg0337

Activated targets (1):
- SpiA-WhcA: strong evidence

Repressed targets (10):
- nrtR (cg1218), ADP-ribose pyrophosphatase: weak evidence
- cg1215, nicotinate-nucleotide pyrophosphorylase: weak evidence
- cg0404, nitroreductase: strong evidence
- nadA (cg1216), quinolinate synthetase: weak evidence
- trxB (cg3422), thioredoxin reductase: weak evidence
- cg3405: weak evidence
- cg3423, thioredoxin: weak evidence
- cg1214, cysteine sulfinate desulfinase/cysteine desulfurase: weak evidence
- cg2342: weak evidence
- cg3424, N-acetymuramyl-L-alanine amidase: weak evidence
